Schematic representation of the molecular interplay between S1T-dependent ER Ca2+ leak, ER stress, BAPP processing, and neuroinflammation likely contributing to AD setting and/or progression
Upregulation of the Sarco-Endoplasmic Reticulum Calcium ATPase 1 Truncated Isoform Plays a Pathogenic Role in Alzheimer’s Disease. Renaud Bussiere, et al. Cells. 2019 Dec;8(12):1539. PMC6953121, F6

Schematic representation of the molecular interplay between S1T-dependent ER Ca2+ leak, ER stress, βAPP processing, and neuroinflammation likely contributing to AD setting and/or progression. (A) The human truncated isoform of the sarco-endoplasmic reticulum Ca2+ ATPase 1 (S1T) expression is induced under ER stress conditions through the PERK-eIF2α-ATF4-CHOP pathway, and triggers and amplifies ER stress response through the control of Ca2+ mobilization from ER. (B) S1T is upregulated in sporadic AD brains and in cellular models overproducing βAPP fragments (SH-SY5Y APPswe). S1T expression is also induced by exogenous oligomeric Aβ and enhances in turn βAPP processing through enhanced BACE1 expression and activity and triggers microglia recruitment and activation in vitro and in vivo.

Candidate Homo sapiens genes, from OCR of the figure and alias matching: EIF2A, APP, BACE1, ATF4
